Mechanisms for reducing cigar tobacco leaf irritancy during acidic fermentation
Mechanisms for reducing cigar tobacco leaf irritancy during acidic fermentation. Wei Liu, et al. AMB Express. 2026;16(NA). PMC13076823, F5

Abundance of key genes in metabolic pathways (n = 3 biological replicates)

Text mining of the figure suggests these Homo sapiens genes: MAX, PDHB, PC, DDC, AOC3, IDH1
